# Cd300lf (CD300 molecule like family member F)

Organism: Mus musculus
Source: PhosphoSitePlus regulatory sites

Modified sites with a known effect (1):
- Y276 phosphorylation: DHQEEVEyVTMAPFP | domain SIT | function: activity, induced; molecular association, regulation; intracellular localization | process: endocytosis, induced; cytoskeletal reorganization; signaling pathway regulation | protein binding: PIK3R1 (induced) | note: 1. phagocytosis of apoptotic cells 2. Activation of Rac/Cdc42 3. PI3K-Rac/Cdc42 pathway | PMID 24477292

Protein type: Immunoglobulin superfamily; Membrane protein, integral; Receptor, misc.
UniProt: Q6SJQ7
